MNXR107894: (S)-2-hydroxystearate:NAD+ oxidoreductase

Reaction: NADH (MNXM10) + H(+) (MNXM1) + 2-oxooctadecanoate (MNXM2071) = (S)-2-hydroxyoctadecanoate (MNXM1371633) + NAD(+) (MNXM8)
Mass and charge balanced.
EC numbers: 1.1.1.99 ((S)-2-hydroxy-fatty-acid dehydrogenase)

The same reaction in each source database:
- KEGG R03022 ((S)-2-hydroxystearate:NAD+ oxidoreductase): (S)-2-Hydroxystearate + NAD+ <=> 2-Oxooctadecanoic acid + NADH + H+
- MetaCyc 1.1.1.99-RXN: NAD+ + (S)-2-hydroxystearate = H+ + NADH + 2-oxostearate
- Rhea 11384: (S)-2-hydroxyoctadecanoate + NAD(+) = 2-oxooctadecanoate + NADH + H(+)
- ModelSEED rxn02164 ((S)-2-Hydroxystearate:NAD+ oxidoreductase; (S)-2-hydroxy-fatty-acid dehydrogenase; (S)-2-hydroxystearate:NAD+ oxidoreductase; 2-hydroxy fatty acid oxidase; L-2-hydroxy fatty acid dehydrogenase; R03022; dehydrogenase, L-2-hydroxy fatty acid): NAD + (S)-2-Hydroxystearate = NADH + H+ + 2-Oxostearate
